Interconversion of polyamines
Signed pathway graph from Reactome. Organism: Homo sapiens.
Genes (1): SAT1

- H2O activates or gives rise to (+) 3-Aminopropanal; Spermidine; 3-Acetamidopropanal; H2O2; Putrescine
- O2 activates or gives rise to (+) 3-Aminopropanal; Spermidine; 3-Acetamidopropanal; H2O2; Putrescine
- Spermine activates or gives rise to (+) Spermidine; H2O2; 3-Aminopropanal; N1-Acetylspermine
- Acetyl-CoA activates or gives rise to (+) N1-Acetylspermine; N1-Acetylspermidine
- PAO-FAD complex activates or gives rise to (+) Spermidine; Putrescine
- SAT1 activates or gives rise to (+) N1-Acetylspermine; N1-Acetylspermidine
- N1-Acetylspermine activates or gives rise to (+) N1-Acetylspermine; 3-Acetamidopropanal; H2O2; Spermidine
- Spermidine activates or gives rise to (+) N1-Acetylspermidine
- N1-Acetylspermidine activates or gives rise to (+) 3-Acetamidopropanal; H2O2; Putrescine; N1-Acetylspermidine
- Spermidine Oxidase (SMOX) activates or gives rise to (+) 3-Aminopropanal